Uracil degradation via oxidative pathway in Rhodococcus erythropolis (Arthrobacter picolinophilus)

Class: Pyrimidine metabolism

Sub-pathway: malonate and urea from uracil
Step 2 of 3: Barbiturase, gene bar, UniProt Q8RSQ2, EC 3.5.2.1
  barbiturate + H2O = 3-oxo-3-ureidopropanoate [RHEA:18653] PMID:11485332, PMID:11748240
  Regulation: Inhibited by cyanuric acid.
  Evidence for the pathway: experimental (PMID:11485332)
